Pathway figure: Schematic model of the underlying mechanisms of miR-126-3p-mediated suppression of proliferation, migration and invasion through the PI3K/PDK1/AKT pathway
Paper: MicroRNA-126-3p suppresses HeLa cell proliferation, migration and invasion, and increases apoptosis via the PI3K/PDK1/AKT pathway. Ryoko Ichikawa, et al. Oncol Rep. 2020 Apr;43(4):1300-1308. PMC7057934, F7
Candidate Homo sapiens genes, from OCR of the figure and alias matching: PDK1, BAD, ROCK1, PLCG1, GSK3B, BAX, CCND1, PAK1

Caption: A schematic model of the underlying mechanisms of miR-126-3p-mediated suppression of proliferation, migration and invasion through the PI3K/PDK1/AKT pathway. miR-126-3p suppresses progression of cervical cancer cells through the PI3K/PDK1/AKT signaling pathway. The AKT pathway is associated with proliferation of cells through its downstream signaling pathway including GSK3β, cyclin D1, p70S6K and S6 activation. The PDK1 pathway is associated with migration and invasion of cells through mediators of its downstream signaling pathway including p70S6K, MRCKα, ROCK1, PLCγ-1 and PAK1. PI3K, phosphoinositide 3 kinase; AKT, protein kinase B; PDK1, 3-phosphoinositide-dependent protein kinase-1; GSK3β, glycogen synthase kinase 3β; MRCKα, myotonic dystrophy-related CDC42-binding kinases α; ROCK1, Rho associated coiled-coil containing protein kinase 1; PAK1, p21-activated kinase 1; PLCγ1, phospholipase C γ1; Bad, Bcl-2-associated agonist of cell death; Bcl-xL, B-cell lymphoma-extra-large; Bax, Bcl-2-associated X.
